3-amino-5-((2-((2-methoxyethyl)amino)-6-(4-(trifluoromethyl)phenyl)pyrimidin-4-yl)oxy)quinoxalin-2(1H)-one
Rattus norvegicus, Comparative Toxicogenomics Database, MeSH C519015

Interactions in context:
- 3-amino-5-((2-((2-methoxyethyl)amino)-6-(4-(trifluoromethyl)phenyl)pyrimidin-4-yl)oxy)quinoxalin-2(1H)-one inhibits the reaction [Capsaicin results in increased activity of TRPV1 protein] (PMID 17392452)
